Curated chemical-gene interactions, Comparative Toxicogenomics Database (part 3 of 9)
Organism: Rattus norvegicus

- [bisphenol A co-treated with bisphenol F co-treated with the compound] results in decreased expression of EIF2B2 mRNA (PMID 36041667)
- [bisphenol A co-treated with bisphenol F co-treated with the compound] results in decreased expression of EIF2S1 mRNA (PMID 36041667)
- [bisphenol A co-treated with bisphenol F co-treated with the compound] results in decreased expression of EIF2S2 mRNA (PMID 36041667)
- [bisphenol A co-treated with bisphenol F co-treated with the compound] results in increased expression of EIF3E mRNA (PMID 36041667)
- [bisphenol A co-treated with bisphenol F co-treated with the compound] results in decreased expression of EIF3H mRNA (PMID 36041667)
- [bisphenol A co-treated with bisphenol F co-treated with the compound] results in decreased expression of EIF3J mRNA (PMID 36041667)
- [bisphenol A co-treated with bisphenol F co-treated with the compound] results in decreased expression of EIF4A1 mRNA (PMID 36041667)
- [bisphenol A co-treated with bisphenol F co-treated with the compound] results in decreased expression of EIF4A2 mRNA (PMID 36041667)
- [bisphenol A co-treated with bisphenol F co-treated with the compound] results in increased expression of EIF4A3 mRNA (PMID 36041667)
- [bisphenol A co-treated with bisphenol F co-treated with the compound] results in increased expression of EIF4ENIF1 mRNA (PMID 36041667)
- [bisphenol A co-treated with bisphenol F co-treated with the compound] results in increased expression of ELAVL1 mRNA (PMID 36041667)
- [bisphenol A co-treated with bisphenol F co-treated with the compound] results in decreased expression of ELK4 mRNA (PMID 36041667)
- [bisphenol A co-treated with bisphenol F co-treated with the compound] results in decreased expression of ELMOD2 mRNA (PMID 36041667)
- [bisphenol A co-treated with bisphenol F co-treated with the compound] results in increased expression of ELOB mRNA (PMID 36041667)
- [bisphenol A co-treated with bisphenol F co-treated with the compound] results in increased expression of ELP2 mRNA (PMID 36041667)
- [bisphenol A co-treated with bisphenol F co-treated with the compound] results in decreased expression of EMG1 mRNA (PMID 36041667)
- [bisphenol A co-treated with bisphenol F co-treated with the compound] results in decreased expression of EML2 mRNA (PMID 36041667)
- [bisphenol A co-treated with bisphenol F co-treated with the compound] results in increased expression of EMSY mRNA (PMID 36041667)
- [bisphenol A co-treated with bisphenol F co-treated with the compound] results in increased expression of ENC1 mRNA (PMID 36041667)
- [bisphenol A co-treated with bisphenol F co-treated with the compound] results in increased expression of ENO1 mRNA (PMID 36041667)
- [bisphenol A co-treated with bisphenol F co-treated with the compound] results in increased expression of ENPP1 mRNA (PMID 36041667)
- [bisphenol A co-treated with bisphenol F co-treated with the compound] results in decreased expression of EPB42 mRNA (PMID 36041667)
- [bisphenol A co-treated with bisphenol F co-treated with the compound] results in increased expression of EPHX1 mRNA (PMID 36041667)
- [bisphenol A co-treated with bisphenol F co-treated with the compound] results in decreased expression of EPN2 mRNA (PMID 36041667)
- [bisphenol A co-treated with bisphenol F co-treated with the compound] results in increased expression of ERBIN mRNA (PMID 36041667)
- [bisphenol A co-treated with bisphenol F co-treated with the compound] results in decreased expression of ERCC2 mRNA (PMID 36041667)
- [bisphenol A co-treated with bisphenol F co-treated with the compound] results in decreased expression of ERF mRNA (PMID 36041667)
- [bisphenol A co-treated with bisphenol F co-treated with the compound] results in increased expression of ERGIC1 mRNA (PMID 36041667)
- [bisphenol A co-treated with bisphenol F co-treated with the compound] results in decreased expression of ERO1A mRNA (PMID 36041667)
- [bisphenol A co-treated with bisphenol F co-treated with the compound] results in decreased expression of ERP29 mRNA (PMID 36041667)
- [1,3-bis(4-hydroxyphenyl)-4-methyl-5-(4-(2-piperidinylethoxy)phenol)-1H-pyrazole results in decreased activity of ESR1 protein] which results in increased susceptibility to the compound (PMID 25723814)
- [bisphenol A co-treated with bisphenol F co-treated with the compound] results in decreased expression of ESRRA mRNA (PMID 36041667)
- [bisphenol A co-treated with bisphenol F co-treated with the compound] results in increased expression of EVL mRNA (PMID 36041667)
- [bisphenol A co-treated with bisphenol F co-treated with the compound] results in decreased expression of EXOG mRNA (PMID 36041667)
- [bisphenol A co-treated with bisphenol F co-treated with the compound] results in decreased expression of EXOSC5 mRNA (PMID 36041667)
- [bisphenol A co-treated with bisphenol F co-treated with the compound] results in decreased expression of EXOSC8 mRNA (PMID 36041667)
- [bisphenol A co-treated with bisphenol F co-treated with the compound] results in increased expression of FABP3 mRNA (PMID 36041667)
- [bisphenol A co-treated with bisphenol F co-treated with the compound] results in increased expression of FABP7 mRNA (PMID 36041667)
- [bisphenol A co-treated with bisphenol F co-treated with the compound] results in decreased expression of FADD mRNA (PMID 36041667)
- [bisphenol A co-treated with bisphenol F co-treated with the compound] results in increased expression of FADS1 mRNA (PMID 36041667)
- [bisphenol A co-treated with bisphenol F co-treated with the compound] results in increased expression of FAF1 mRNA (PMID 36041667)
- [bisphenol A co-treated with bisphenol F co-treated with the compound] results in increased expression of FAM120A mRNA (PMID 36041667)
- [bisphenol A co-treated with bisphenol F co-treated with the compound] results in increased expression of FAM162A mRNA (PMID 36041667)
- [bisphenol A co-treated with bisphenol F co-treated with the compound] results in decreased expression of FAM174A mRNA (PMID 36041667)
- [bisphenol A co-treated with bisphenol F co-treated with the compound] results in decreased expression of FAM193B mRNA (PMID 36041667)
- [bisphenol A co-treated with bisphenol F co-treated with the compound] results in decreased expression of FAM20B mRNA (PMID 36041667)
- [bisphenol A co-treated with bisphenol F co-treated with the compound] results in decreased expression of FAM83F mRNA (PMID 36041667)
- [bisphenol A co-treated with bisphenol F co-treated with the compound] results in decreased expression of FASTK mRNA (PMID 36041667)
- [bisphenol A co-treated with bisphenol F co-treated with the compound] results in decreased expression of FAXC mRNA (PMID 36041667)
- [bisphenol A co-treated with bisphenol F co-treated with the compound] results in increased expression of FBL mRNA (PMID 36041667)
- [bisphenol A co-treated with bisphenol F co-treated with the compound] results in decreased expression of FBLIM1 mRNA (PMID 36041667)
- [bisphenol A co-treated with bisphenol F co-treated with the compound] results in increased expression of FBLN1 mRNA (PMID 36041667)
- [bisphenol A co-treated with bisphenol F co-treated with the compound] results in increased expression of FBRSL1 mRNA (PMID 36041667)
- [bisphenol A co-treated with bisphenol F co-treated with the compound] results in decreased expression of FBXL22 mRNA (PMID 36041667)
- [bisphenol A co-treated with bisphenol F co-treated with the compound] results in increased expression of FBXL3 mRNA (PMID 36041667)
- [bisphenol A co-treated with bisphenol F co-treated with the compound] results in increased expression of FBXO10 mRNA (PMID 36041667)
- [bisphenol A co-treated with bisphenol F co-treated with the compound] results in decreased expression of FBXO31 mRNA (PMID 36041667)
- [bisphenol A co-treated with bisphenol F co-treated with the compound] results in decreased expression of FBXO7 mRNA (PMID 36041667)
- [bisphenol A co-treated with bisphenol F co-treated with the compound] results in decreased expression of FBXW2 mRNA (PMID 36041667)
- [bisphenol A co-treated with bisphenol F co-treated with the compound] results in increased expression of FBXW5 mRNA (PMID 36041667)
- [bisphenol A co-treated with bisphenol F co-treated with the compound] results in decreased expression of FBXW7 mRNA (PMID 36041667)
- [bisphenol A co-treated with bisphenol F co-treated with the compound] results in increased expression of FCER1G mRNA (PMID 36041667)
- [bisphenol A co-treated with bisphenol F co-treated with the compound] results in decreased expression of FCHO1 mRNA (PMID 36041667)
- [bisphenol A co-treated with bisphenol F co-treated with the compound] results in decreased expression of FERMT2 mRNA (PMID 36041667)
- [bisphenol A co-treated with bisphenol F co-treated with the compound] results in decreased expression of FH mRNA (PMID 36041667)
- [bisphenol A co-treated with bisphenol F co-treated with the compound] results in increased expression of FHIP2A mRNA (PMID 36041667)
- [bisphenol A co-treated with bisphenol F co-treated with the compound] results in increased expression of FIG4 mRNA (PMID 36041667)
- [bisphenol A co-treated with bisphenol F co-treated with the compound] results in decreased expression of FIS1 mRNA (PMID 36041667)
- [bisphenol A co-treated with bisphenol F co-treated with the compound] results in increased expression of FKBP1A mRNA (PMID 36041667)
- [bisphenol A co-treated with bisphenol F co-treated with the compound] results in decreased expression of FKBP2 mRNA (PMID 36041667)
- [bisphenol A co-treated with bisphenol F co-treated with the compound] results in decreased expression of FKBPL mRNA (PMID 36041667)
- [bisphenol A co-treated with bisphenol F co-treated with the compound] results in increased expression of FLOT1 mRNA (PMID 36041667)
- [bisphenol A co-treated with bisphenol F co-treated with the compound] results in decreased expression of FMC1 mRNA (PMID 36041667)
- [bisphenol A co-treated with bisphenol F co-treated with the compound] results in increased expression of FMNL1 mRNA (PMID 36041667)
- [bisphenol A co-treated with bisphenol F co-treated with the compound] results in decreased expression of FOXRED2 mRNA (PMID 36041667)
- [bisphenol A co-treated with bisphenol F co-treated with the compound] results in decreased expression of FRG1 mRNA (PMID 36041667)
- [bisphenol A co-treated with bisphenol F co-treated with the compound] results in increased expression of FRRS1L mRNA (PMID 36041667)
- [bisphenol A co-treated with bisphenol F co-treated with the compound] results in increased expression of FTH1 mRNA (PMID 36041667)
- [bisphenol A co-treated with bisphenol F co-treated with the compound] results in decreased expression of FUS mRNA (PMID 36041667)
- [bisphenol A co-treated with bisphenol F co-treated with the compound] results in decreased expression of FUZ mRNA (PMID 36041667)
- [bisphenol A co-treated with bisphenol F co-treated with the compound] results in decreased expression of FXR2 mRNA (PMID 36041667)
- [bisphenol A co-treated with bisphenol F co-treated with the compound] results in decreased expression of FXYD6 mRNA (PMID 36041667)
- [bisphenol A co-treated with bisphenol F co-treated with the compound] results in decreased expression of FXYD7 mRNA (PMID 36041667)
- [bisphenol A co-treated with bisphenol F co-treated with the compound] results in increased expression of FYN mRNA (PMID 36041667)
- [bisphenol A co-treated with bisphenol F co-treated with the compound] results in increased expression of G3BP1 mRNA (PMID 36041667)
- [bisphenol A co-treated with bisphenol F co-treated with the compound] results in decreased expression of GABARAPL1 mRNA (PMID 36041667)
- [bisphenol A co-treated with bisphenol F co-treated with the compound] results in increased expression of GABRB3 mRNA (PMID 36041667)
- [bisphenol A co-treated with bisphenol F co-treated with the compound] results in decreased expression of GADD45B mRNA (PMID 36041667)
- [bisphenol A co-treated with bisphenol F co-treated with the compound] results in increased expression of GADD45GIP1 mRNA (PMID 36041667)
- [bisphenol A co-treated with bisphenol F co-treated with the compound] results in decreased expression of GALM mRNA (PMID 36041667)
- [bisphenol A co-treated with bisphenol F co-treated with the compound] results in decreased expression of GALNS mRNA (PMID 36041667)
- [bisphenol A co-treated with bisphenol F co-treated with the compound] results in decreased expression of GALNT16 mRNA (PMID 36041667)
- [bisphenol A co-treated with bisphenol F co-treated with the compound] results in increased expression of GAMT mRNA (PMID 36041667)
- [bisphenol A co-treated with bisphenol F co-treated with the compound] results in decreased expression of GANAB mRNA (PMID 36041667)
- [bisphenol A co-treated with bisphenol F co-treated with the compound] results in increased expression of GAPDH mRNA (PMID 36041667)
- [bisphenol A co-treated with bisphenol F co-treated with the compound] results in increased expression of GARNL3 mRNA (PMID 36041667)
- [bisphenol A co-treated with bisphenol F co-treated with the compound] results in decreased expression of GAS6 mRNA (PMID 36041667)
- [bisphenol A co-treated with bisphenol F co-treated with the compound] results in increased expression of GBA2 mRNA (PMID 36041667)
- [bisphenol A co-treated with bisphenol F co-treated with the compound] results in decreased expression of GCDH mRNA (PMID 36041667)
- [bisphenol A co-treated with bisphenol F co-treated with the compound] results in decreased expression of GEMIN6 mRNA (PMID 36041667)
- [bisphenol A co-treated with bisphenol F co-treated with the compound] results in decreased expression of GET3 mRNA (PMID 36041667)
- [bisphenol A co-treated with bisphenol F co-treated with the compound] results in increased expression of GFAP mRNA (PMID 36041667)
- [bisphenol A co-treated with bisphenol F co-treated with the compound] results in decreased expression of GFM2 mRNA (PMID 36041667)
- [bisphenol A co-treated with bisphenol F co-treated with the compound] results in decreased expression of GGACT mRNA (PMID 36041667)
- [bisphenol A co-treated with bisphenol F co-treated with the compound] results in decreased expression of GGPS1 mRNA (PMID 36041667)
- [bisphenol A co-treated with bisphenol F co-treated with the compound] results in decreased expression of GHDC mRNA (PMID 36041667)
- [bisphenol A co-treated with bisphenol F co-treated with the compound] results in decreased expression of GIGYF1 mRNA (PMID 36041667)
- [bisphenol A co-treated with bisphenol F co-treated with the compound] results in decreased expression of GINS2 mRNA (PMID 36041667)
- [bisphenol A co-treated with bisphenol F co-treated with the compound] results in increased expression of GLIS2 mRNA (PMID 36041667)
- [bisphenol A co-treated with bisphenol F co-treated with the compound] results in increased expression of GLO1 mRNA (PMID 36041667)
- [bisphenol A co-treated with bisphenol F co-treated with the compound] results in increased expression of GLRX2 mRNA (PMID 36041667)
- [bisphenol A co-treated with bisphenol F co-treated with the compound] results in increased expression of GLT8D2 mRNA (PMID 36041667)
- [bisphenol A co-treated with bisphenol F co-treated with the compound] results in increased expression of GLUL mRNA (PMID 36041667)
- [bisphenol A co-treated with bisphenol F co-treated with the compound] results in decreased expression of GNA15 mRNA (PMID 36041667)
- [bisphenol A co-treated with bisphenol F co-treated with the compound] results in decreased expression of GNAI2 mRNA (PMID 36041667)
- [bisphenol A co-treated with bisphenol F co-treated with the compound] results in increased expression of GNAS mRNA (PMID 36041667)
- [bisphenol A co-treated with bisphenol F co-treated with the compound] results in decreased expression of GNB2 mRNA (PMID 36041667)
- [bisphenol A co-treated with bisphenol F co-treated with the compound] results in decreased expression of GNL3L mRNA (PMID 36041667)
- [bisphenol A co-treated with bisphenol F co-treated with the compound] results in increased expression of GNS mRNA (PMID 36041667)
- [bisphenol A co-treated with bisphenol F co-treated with the compound] results in decreased expression of GON7 mRNA (PMID 36041667)
- [bisphenol A co-treated with bisphenol F co-treated with the compound] results in decreased expression of GORASP1 mRNA (PMID 36041667)
- [bisphenol A co-treated with bisphenol F co-treated with the compound] results in decreased expression of GPATCH2L mRNA (PMID 36041667)
- [bisphenol A co-treated with bisphenol F co-treated with the compound] results in decreased expression of GPC4 mRNA (PMID 36041667)
- [bisphenol A co-treated with bisphenol F co-treated with the compound] results in decreased expression of GPN1 mRNA (PMID 36041667)
- [bisphenol A co-treated with bisphenol F co-treated with the compound] results in increased expression of GPN3 mRNA (PMID 36041667)
- [bisphenol A co-treated with bisphenol F co-treated with the compound] results in decreased expression of GPR157 mRNA (PMID 36041667)
- [bisphenol A co-treated with bisphenol F co-treated with the compound] results in increased expression of GPR176 mRNA (PMID 36041667)
- [bisphenol A co-treated with bisphenol F co-treated with the compound] results in decreased expression of GPSM1 mRNA (PMID 36041667)
- [the compound co-treated with diethyl phthalate] results in decreased activity of GPX1 protein (PMID 35900689)
- morin inhibits the reaction [[the compound co-treated with diethyl phthalate] results in decreased activity of GPX1 protein] (PMID 35900689)
- [bisphenol A co-treated with bisphenol F co-treated with the compound] results in decreased expression of GPX4 mRNA (PMID 36041667)
- [bisphenol A co-treated with bisphenol F co-treated with the compound] results in decreased expression of GPX5 mRNA (PMID 36041667)
- [bisphenol A co-treated with bisphenol F co-treated with the compound] results in decreased expression of GRIA1 mRNA (PMID 36041667)
- [bisphenol A co-treated with bisphenol F co-treated with the compound] results in decreased expression of GRM2 mRNA (PMID 36041667)
- [bisphenol A co-treated with bisphenol F co-treated with the compound] results in decreased expression of GSDMA mRNA (PMID 36041667)
- [bisphenol A co-treated with bisphenol F co-treated with the compound] results in increased expression of GSK3A mRNA (PMID 36041667)
- [bisphenol A co-treated with bisphenol F co-treated with the compound] results in decreased expression of GSK3B mRNA (PMID 36041667)
- [bisphenol A co-treated with bisphenol F co-treated with the compound] results in increased expression of GSR mRNA (PMID 36041667)
- [bisphenol A co-treated with bisphenol F co-treated with the compound] results in increased expression of GSTCD mRNA (PMID 36041667)
- [bisphenol A co-treated with bisphenol F co-treated with the compound] results in increased expression of GSTM1 mRNA (PMID 36041667)
- [bisphenol A co-treated with bisphenol F co-treated with the compound] results in increased expression of GSTT3 mRNA (PMID 36041667)
- [bisphenol A co-treated with bisphenol F co-treated with the compound] results in decreased expression of GTF2F1 mRNA (PMID 36041667)
- [bisphenol A co-treated with bisphenol F co-treated with the compound] results in decreased expression of GTF2IRD1 mRNA (PMID 36041667)
- [bisphenol A co-treated with bisphenol F co-treated with the compound] results in increased expression of GUK1 mRNA (PMID 36041667)
- [bisphenol A co-treated with bisphenol F co-treated with the compound] results in decreased expression of H1F4 mRNA (PMID 36041667)
- [bisphenol A co-treated with bisphenol F co-treated with the compound] results in decreased expression of H2AX mRNA (PMID 36041667)
- [bisphenol A co-treated with bisphenol F co-treated with the compound] results in decreased expression of H2AZ2 mRNA (PMID 36041667)
- [bisphenol A co-treated with bisphenol F co-treated with the compound] results in increased expression of HACD3 mRNA (PMID 36041667)
- [bisphenol A co-treated with bisphenol F co-treated with the compound] results in decreased expression of HARS2 mRNA (PMID 36041667)
- [bisphenol A co-treated with bisphenol F co-treated with the compound] results in decreased expression of HAVCR1 mRNA (PMID 36041667)
- [bisphenol A co-treated with bisphenol F co-treated with the compound] results in increased expression of HCFC1R1 mRNA (PMID 36041667)
- [bisphenol A co-treated with bisphenol F co-treated with the compound] results in increased expression of HCK mRNA (PMID 36041667)
- [bisphenol A co-treated with bisphenol F co-treated with the compound] results in decreased expression of HCN3 mRNA (PMID 36041667)
- [bisphenol A co-treated with bisphenol F co-treated with the compound] results in increased expression of HDAC2 mRNA (PMID 36041667)
- [bisphenol A co-treated with bisphenol F co-treated with the compound] results in decreased expression of HDAC5 mRNA (PMID 36041667)
- [bisphenol A co-treated with bisphenol F co-treated with the compound] results in increased expression of HDGF mRNA (PMID 36041667)
- [bisphenol A co-treated with bisphenol F co-treated with the compound] results in increased expression of HDHD2 mRNA (PMID 36041667)
- [bisphenol A co-treated with bisphenol F co-treated with the compound] results in decreased expression of HEATR3 mRNA (PMID 36041667)
- [bisphenol A co-treated with bisphenol F co-treated with the compound] results in increased expression of HERPUD1 mRNA (PMID 36041667)
- [bisphenol A co-treated with bisphenol F co-treated with the compound] results in increased expression of HERPUD2 mRNA (PMID 36041667)
- [bisphenol A co-treated with bisphenol F co-treated with the compound] results in increased expression of HEXB mRNA (PMID 36041667)
- [bisphenol A co-treated with bisphenol F co-treated with the compound] results in decreased expression of HEXIM2 mRNA (PMID 36041667)
- [bisphenol A co-treated with bisphenol F co-treated with the compound] results in increased expression of HEYL mRNA (PMID 36041667)
- [bisphenol A co-treated with bisphenol F co-treated with the compound] results in increased expression of HIBADH mRNA (PMID 36041667)
- [bisphenol A co-treated with bisphenol F co-treated with the compound] results in increased expression of HINT3 mRNA (PMID 36041667)
- [bisphenol A co-treated with bisphenol F co-treated with the compound] results in increased expression of HIP1 mRNA (PMID 36041667)
- [bisphenol A co-treated with bisphenol F co-treated with the compound] results in decreased expression of HIP1R mRNA (PMID 36041667)
- [bisphenol A co-treated with bisphenol F co-treated with the compound] results in decreased expression of HIPK2 mRNA (PMID 36041667)
- [bisphenol A co-treated with bisphenol F co-treated with the compound] results in decreased expression of HIRA mRNA (PMID 36041667)
- [bisphenol A co-treated with bisphenol F co-treated with the compound] results in decreased expression of HIST3H2BA mRNA (PMID 36041667)
- [bisphenol A co-treated with bisphenol F co-treated with the compound] results in decreased expression of HIVEP2 mRNA (PMID 36041667)
- [bisphenol A co-treated with bisphenol F co-treated with the compound] results in decreased expression of HJV mRNA (PMID 36041667)
- [bisphenol A co-treated with bisphenol F co-treated with the compound] results in decreased expression of HNRNPA2B1 mRNA (PMID 36041667)
- [bisphenol A co-treated with bisphenol F co-treated with the compound] results in increased expression of HNRNPF mRNA (PMID 36041667)
- [bisphenol A co-treated with bisphenol F co-treated with the compound] results in increased expression of HNRNPH1 mRNA (PMID 36041667)
- [bisphenol A co-treated with bisphenol F co-treated with the compound] results in decreased expression of HNRNPH2 mRNA (PMID 36041667)
- [bisphenol A co-treated with bisphenol F co-treated with the compound] results in decreased expression of HNRNPL mRNA (PMID 36041667)
- [bisphenol A co-treated with bisphenol F co-treated with the compound] results in increased expression of HNRNPLL mRNA (PMID 36041667)
- [bisphenol A co-treated with bisphenol F co-treated with the compound] results in increased expression of HNRNPM mRNA (PMID 36041667)
- [bisphenol A co-treated with bisphenol F co-treated with the compound] results in increased expression of HNRNPR mRNA (PMID 36041667)
- [bisphenol A co-treated with bisphenol F co-treated with the compound] results in decreased expression of HNRNPUL2 mRNA (PMID 36041667)
- [bisphenol A co-treated with bisphenol F co-treated with the compound] results in decreased expression of HOXB4 mRNA (PMID 36041667)
- [bisphenol A co-treated with bisphenol F co-treated with the compound] results in decreased expression of HP1BP3 mRNA (PMID 36041667)
- [bisphenol A co-treated with bisphenol F co-treated with the compound] results in increased expression of HPF1 mRNA (PMID 36041667)
- [bisphenol A co-treated with bisphenol F co-treated with the compound] results in decreased expression of HPRT1 mRNA (PMID 36041667)
- [bisphenol A co-treated with bisphenol F co-treated with the compound] results in decreased expression of HPS5 mRNA (PMID 36041667)
- [bisphenol A co-treated with bisphenol F co-treated with the compound] results in decreased expression of HRH3 mRNA (PMID 36041667)
- [bisphenol A co-treated with bisphenol F co-treated with the compound] results in decreased expression of HSD17B1 mRNA (PMID 36041667)
- [bisphenol A co-treated with bisphenol F co-treated with the compound] results in increased expression of HSD17B10 mRNA (PMID 36041667)
- [bisphenol A co-treated with bisphenol F co-treated with the compound] results in increased expression of HSD17B4 mRNA (PMID 36041667)
- [bisphenol A co-treated with bisphenol F co-treated with the compound] results in decreased expression of HSPA4 mRNA (PMID 36041667)
- [bisphenol A co-treated with bisphenol F co-treated with the compound] results in increased expression of HSPA9 mRNA (PMID 36041667)
- [bisphenol A co-treated with bisphenol F co-treated with the compound] results in decreased expression of HSPBAP1 mRNA (PMID 36041667)
- [bisphenol A co-treated with bisphenol F co-treated with the compound] results in increased expression of HSPE1 mRNA (PMID 36041667)
- [bisphenol A co-treated with bisphenol F co-treated with the compound] results in increased expression of HTR2A mRNA (PMID 36041667)
- [bisphenol A co-treated with bisphenol F co-treated with the compound] results in decreased expression of HTR2B mRNA (PMID 36041667)
- [bisphenol A co-treated with bisphenol F co-treated with the compound] results in decreased expression of HTR5B mRNA (PMID 36041667)
- [bisphenol A co-treated with bisphenol F co-treated with the compound] results in decreased expression of ICAM2 mRNA (PMID 36041667)
- [bisphenol A co-treated with bisphenol F co-treated with the compound] results in decreased expression of ICAM5 mRNA (PMID 36041667)
- [bisphenol A co-treated with bisphenol F co-treated with the compound] results in increased expression of ID3 mRNA (PMID 36041667)
- [bisphenol A co-treated with bisphenol F co-treated with the compound] results in decreased expression of ID4 mRNA (PMID 36041667)
- [bisphenol A co-treated with bisphenol F co-treated with the compound] results in decreased expression of IDNK mRNA (PMID 36041667)
- [bisphenol A co-treated with bisphenol F co-treated with the compound] results in decreased expression of IER5 mRNA (PMID 36041667)
- [bisphenol A co-treated with bisphenol F co-treated with the compound] results in increased expression of IFNAR2 mRNA (PMID 36041667)
- [bisphenol A co-treated with bisphenol F co-treated with the compound] results in decreased expression of IFT20 mRNA (PMID 36041667)
- [bisphenol A co-treated with bisphenol F co-treated with the compound] results in decreased expression of IFT56 mRNA (PMID 36041667)
- [bisphenol A co-treated with bisphenol F co-treated with the compound] results in increased expression of IGSF1 mRNA (PMID 36041667)
- [bisphenol A co-treated with bisphenol F co-treated with the compound] results in increased expression of IGSF11 mRNA (PMID 36041667)
- [bisphenol A co-treated with bisphenol F co-treated with the compound] results in increased expression of IGSF21 mRNA (PMID 36041667)
- [bisphenol A co-treated with bisphenol F co-treated with the compound] results in increased expression of IK mRNA (PMID 36041667)
- [the compound co-treated with diethyl phthalate] results in decreased expression of IL10 mRNA (PMID 35900689)
- morin inhibits the reaction [[the compound co-treated with diethyl phthalate] results in decreased expression of IL10 mRNA] (PMID 35900689)
- [bisphenol A co-treated with bisphenol F co-treated with the compound] results in increased expression of IL15RA mRNA (PMID 36041667)
- [the compound co-treated with diethyl phthalate] results in increased expression of IL1B mRNA (PMID 35900689)
- morin inhibits the reaction [[the compound co-treated with diethyl phthalate] results in increased expression of IL1B mRNA] (PMID 35900689)
- [bisphenol A co-treated with bisphenol F co-treated with the compound] results in increased expression of IL34 mRNA (PMID 36041667)
- [bisphenol A co-treated with bisphenol F co-treated with the compound] results in decreased expression of IL36RN mRNA (PMID 36041667)
- [bisphenol A co-treated with bisphenol F co-treated with the compound] results in decreased expression of IL3RA mRNA (PMID 36041667)
- [bisphenol A co-treated with bisphenol F co-treated with the compound] results in increased expression of ILF2 mRNA (PMID 36041667)
- [bisphenol A co-treated with bisphenol F co-treated with the compound] results in decreased expression of ILF3 mRNA (PMID 36041667)
- [bisphenol A co-treated with bisphenol F co-treated with the compound] results in increased expression of IMP4 mRNA (PMID 36041667)

Compound: bisphenol S (MeSH C543008)
